dodecanoate + holo-[ACP] + ATP = dodecanoyl-[ACP] + AMP + diphosphate
Rhea reaction RHEA:63620

Left side:
- dodecanoate: CHEBI:18262; formula C12H23O2, charge -1; SMILES CCCCCCCCCCCC(=O)[O-]
- holo-[ACP]: GENERIC:9685; reactive part O-(pantetheine-4'-phosphoryl)-L-serine residue (CHEBI:64479)
- ATP [ATP(4−)]: CHEBI:30616; formula C10H12N5O13P3, charge -4; SMILES Nc1ncnc2c1ncn2[C@@H]1O[C@H](COP(=O)([O-])OP(=O)([O-])OP(=O)([O-])[O-])[C@@H](O)[C@H]1O
Right side:
- dodecanoyl-[ACP]: GENERIC:9644; reactive part dodecanoyl-pantetheine-4-phosphoryl-serine residue (CHEBI:65264)
- AMP [adenosine 5'-monophosphate(2−)]: CHEBI:456215; formula C10H12N5O7P, charge -2; SMILES Nc1ncnc2c1ncn2[C@@H]1O[C@H](COP(=O)([O-])[O-])[C@@H](O)[C@H]1O
- diphosphate [diphosphate(3−)]: CHEBI:33019; formula HO7P2, charge -3; SMILES O=P([O-])([O-])OP(=O)([O-])O
Reaction SMILES (left to right): CCCCCCCCCCCC(=O)[O-].*N[C@@H](COP(=O)([O-])OCC(C)(C)[C@@H](O)C(=O)NCCC(=O)NCCS)C(*)=O.NC1=NC=NC2=C1N=CN2[C@@H]1O[C@H](COP(=O)([O-])OP(=O)([O-])OP(=O)([O-])[O-])[C@@H](O)[C@H]1O>>*N[C@@H](COP(=O)([O-])OCC(C)(C)[C@@H](O)C(=O)NCCC(=O)NCCSC(=O)CCCCCCCCCCC)C(*)=O.NC1=NC=NC2=C1N=CN2[C@@H]1O[C@H](COP(=O)([O-])[O-])[C@@H](O)[C@H]1O.O=P([O-])([O-])OP(=O)([O-])O
Status: approved, chemically balanced.
Cross-references: MetaCyc RXN-13264
Comment: Multi-step reaction: RHEA:43712 and RHEA:46504
Specific form of: a medium-chain fatty acid + holo-[ACP] + ATP = a medium-chain fatty acyl-[ACP] + AMP + diphosphate (RHEA:50460)

Enzymes curated in Swiss-Prot (4 proteins, 2 organisms):
- Mycobacterium tuberculosis (strain ATCC 25618 / H37Rv): fadD32, Long-chain-fatty-acid--AMP ligase FadD32 (O53580; physiological direction left-to-right; experimental; PMID:19436070); mbtM, Medium/long-chain-fatty-acid--[acyl-carrier-protein] ligase MbtM (P9WQ41; physiological direction left-to-right; experimental; PMID:16461464); fadD10, Medium/long-chain-fatty-acid--[acyl-carrier-protein] ligase FadD10 (P9WQ55; physiological direction left-to-right; experimental; PMID:22451903, PMID:23625916)
- Mycolicibacterium smegmatis (strain ATCC 700084 / mc(2)155) (Mycobacterium smegmatis): mbtM, Medium/long-chain-fatty-acid--[acyl-carrier-protein] ligase MbtM (A0QUA1; physiological direction left-to-right; experimental; PMID:23935107)

Literature: PMID:23625916, PMID:23935107, PMID:22451903, PMID:16461464
